YNCO0008W (SGD:S000006733)
Organism: Saccharomyces cerevisiae S288C
Type: Gene Ontology causal activity model

Annotated activities:
- YNCO0008W acts in translational elongation [curator inference: PMID 9023104]
- YNCO0008W has triplet codon-amino acid adaptor activity [match to sequence model: PMID 9023104]
Other statements:
- YNCO0008W (located in cytosol) [curator inference: PMID 9023104]